TBCC: pathway-derived functional interactions
Reactome functional interaction network. Organism: Homo sapiens.

TBCC is functionally linked, without direction, to [same complex, shared input] TBCD, TBCE, TUBA1A, TUBA1B, TUBA1C, TUBA3D, TUBA3E, TUBA4A, TUBA4B, TUBA8, TUBAL3, TUBB1, TUBB2A, TUBB2B, TUBB3, TUBB4A, TUBB4B, TUBB6.